Esophageal epithelium
Organism: Homo sapiens
Source: UniProt tissue, tissue

Members (3):
1. KRT4, LOXL2, RHBDF2